LLGL1 (Homo sapiens): relations recorded in PhosphoSitePlus

LLGL1 has its phosphorylation controlled by PRKCQ [PMID 12725730, 20363803, 21406692, 21712546, 21857030, 21983960 and 8 more].